digitoxigenin biosynthesis

Source: MetaCyc pathway diagram

Identifier: PWY-6032

Processes:
1. NADPH + progesterone + H+ => 5-α-pregnane-3,20-dione + NADP+
   catalysed by: S5AR [membrane]; 5α-progesterone reductase; 3-oxo-5-alpha-steroid 4-dehydrogenase 2 [membrane]
2. H+ + 5-α-pregnane-3,20-dione + NADPH => NADP+ + allopregnanolone
   catalysed by: NADPH:3α-hydroxysteroid 5α-oxidoreductase
3. progesterone + H+ + NADPH => 5-β-pregnan-3,20 dione + NADP+
   catalysed by: 3-oxo-5β-steroid 4-dehydrogenase; progesterone 5β- reductase
